ModelSEED biochemistry: compounds

a lactoside IV(2),III(4)-a-[Fuc]2-Lc4Cer (cpd38236): formula C42H70N2O31R2, charge 0; SMILES *C(=O)N[C@@H](CO[C@@H]1O[C@H](CO)[C@@H](O[C@@H]2O[C@H](CO)[C@H](O)[C@H](O[C@@H]3O[C@H](CO)[C@@H](O[C@@H]4O[C@@H](C)[C@@H](O)[C@@H](O)[C@@H]4O)[C@H](O[C@@H]4O[C@H](CO)[C@H](O)[C@H](O)[C@H]4O[C@@H]4O[C@@H](C)[C@@H](O)[C@@H](O)[C@@H]4O)[C@H]3NC(C)=O)[C@H]2O)[C@H](O)[C@H]1O)[C@@H](*)O; synonyms Le(b) glycosphingolipid; Le(b)-6 glycolipid; alpha-L-Fuc-(1->2)-beta-D-Gal-(1->3)-[alpha-L-Fuc-(1->4)]-beta-D-GlcNAc-(1->3)-beta-D-Gal-(1->4)-beta-D-Glc-(1<->1')-Cer; ChEBI 142612; reaction: GDP-beta-L-fucose + a lactoside III(4)-a-Fuc-Lc4Cer <=> GDP + H+ + a lactoside IV(2),III(4)-a-[Fuc]2-Lc4Cer (rxn55292)
(2E,6Z)-nona-2,6-dien-1-ol (cpd38237): formula C9H16O, charge 0; SMILES CC/C=C\CC/C=C/CO; InChIKey AMXYRHBJZOVHOL-ODYTWBPASA-N; synonyms (2E,6Z)-nona-2,6-dienol; (2E,6Z)-nonadienol; (E,Z)-nona-2,6-dienol; trans-2,cis-6-nonadien-1-ol; trans-2,cis-6-nonadienol; ChEBI 142615; reaction: NADP + (2E,6Z)-nona-2,6-dien-1-ol <=> NADPH + H+ + Nona-2,6-dienal (rxn54455)
(E)-oct-2-en-1-ol (cpd38238): formula C8H16O, charge 0; SMILES CCCCC/C=C/CO; InChIKey AYQPVPFZWIQERS-VOTSOKGWSA-N; synonyms (2E)-oct-2-en-1-ol; (E)-2-octenol; (E)-oct-2-enol; trans-2-octen-1-ol; trans-oct-2-en-1-ol; ChEBI 142616; reaction: NADP + (E)-oct-2-en-1-ol <=> NADPH + H+ + (E)-oct-2-enal (rxn54456)
(E)-4-oxonon-2-en-1-ol (cpd38240): formula C9H16O2, charge 0; SMILES CCCCCC(=O)/C=C/CO; InChIKey GLYROUYLKGPVGY-FNORWQNLSA-N; synonyms (2E)-1-hydroxynon-2-en-4-one; (2E)-4-oxonon-2-en-1-ol; (2E)-4-oxononen-1-ol; (2E)-4-oxononenol; (E)-1-hydroxy-2-nonene-4-one; (E)-1-hydroxynon-2-en-4-one; ChEBI 142624; reaction: NADP + (E)-4-oxonon-2-en-1-ol <=> NADPH + H+ + (E)-4-oxonon-2-enal (rxn54466)
(E,E)-2,4-hexadien-1-ol (cpd38241): formula C6H10O, charge 0; SMILES C/C=C/C=C/CO; InChIKey MEIRRNXMZYDVDW-MQQKCMAXSA-N; synonyms (2E,4E)-2,4-hexadien-1-ol; (2E,4E)-2,4-hexadienol; (2E,4E)-hexa-2,4-dien-1-ol; (E,E)-hexa-2,4-dien-1-ol; sorbic alcohol; sorbyl alcohol; trans,trans-2,4-hexadien-1-ol; trans-2,4-hexadienol; ChEBI 142625; reaction: NADP + (E,E)-2,4-hexadien-1-ol <=> NADPH + H+ + 2,4-Hexadienal (rxn54465)
dihydropyriculol (cpd38242): formula C14H18O4, charge 0; SMILES C/C=C/[C@H](O)[C@H](O)/C=C/c1cccc(O)c1CO; InChIKey QCNHRELJZMEYCW-COOXUBAGSA-N; synonyms (1E,3R,4S,5E)-1-[3-hydroxy-2-(hydroxymethyl)phenyl]hepta-1,5-diene-3,4-diol; ChEBI 142635; reaction: Sulfur-Acceptors + dihydropyriculol <=> 2 H+ + Pyriculol + Donor-H2 (rxn55574)
pyriculariol (cpd38243): formula C14H16O4, charge 0; SMILES C[C@H](O)[C@H](O)/C=C/C=C/c1cccc(O)c1C=O; InChIKey UPAHLPUINKDRNK-BZUCXLHXSA-N; synonyms (-)-2-[(1E,3E,5R,6S)-5,6-dihydroxyhepta-1,3-dien-1-yl]-6-hydroxybenzaldehyde; (-)-pyriculariol; 2-[(1E,3E,5R,6S)-5,6-dihydroxyhepta-1,3-dien-1-yl]-6-hydroxybenzaldehyde; ChEBI 142636; reaction: Sulfur-Acceptors + dihydropyriculariol <=> 2 H+ + Donor-H2 + pyriculariol (rxn55575)
dihydropyriculariol (cpd38244): formula C14H18O4, charge 0; SMILES C[C@H](O)[C@H](O)/C=C/C=C/c1cccc(O)c1CO; InChIKey FIAPAWSJVOXFNR-BZUCXLHXSA-N; synonyms (2S,3R,4E,6E)-7-[3-hydroxy-2-(hydroxymethyl)phenyl]hepta-4,6-diene-2,3-diol; ChEBI 142637; reaction: Sulfur-Acceptors + dihydropyriculariol <=> 2 H+ + Donor-H2 + pyriculariol (rxn55575)
nectriapyrone (cpd38245): formula C11H14O3, charge 0; SMILES C/C=C(\C)c1cc(OC)c(C)c(=O)o1; InChIKey NRLCQITWKJENAT-FNORWQNLSA-N; synonyms 6-[(2E)-but-2-en-2-yl]-4-methoxy-3-methyl-2H-pyran-2-one; ChEBI 142639; reaction: S-Adenosyl-L-methionine + desmethylnectriapyrone <=> S-Adenosyl-homocysteine + H+ + nectriapyrone (rxn54541)
desmethylnectriapyrone (cpd38246): formula C10H12O3, charge 0; SMILES C/C=C(\C)c1cc(=O)c(C)c(O)o1; InChIKey HTYJSONIKDRVNV-GQCTYLIASA-N; synonyms 6-[(2E)-but-2-en-2-yl]-4-hydroxy-3-methyl-2H-pyran-2-one; demethylnectriapyrone; ChEBI 142640; reaction: S-Adenosyl-L-methionine + desmethylnectriapyrone <=> S-Adenosyl-homocysteine + H+ + nectriapyrone (rxn54541)
N-hexadecanoylglycine (cpd38247): formula C18H34NO3, charge -1; SMILES CCCCCCCCCCCCCCCC(=O)NCC(=O)[O-]; InChIKey KVTFEOAKFFQCCX-UHFFFAOYSA-M; synonyms (palmitoylamino)acetate; 2-(hexadecanoylamino)acetate; 2-hexadecanamidoacetate; N-(hexadecanoyl)-glycine; N-palmitoyl Gly; N-palmitoylglycine; N-palmitoylglycinate; hexadecanoylglycinate; MetaCyc CPD-25765; ChEBI 142655; reaction: Glycine + Palmitoyl-CoA <=> CoA + H+ + N-hexadecanoylglycine (rxn54490)
trans-(S)-nicotine N(1')-oxide (cpd38248): formula C10H14N2O, charge 0; SMILES C[N@+]1([O-])CCC[C@H]1c1cccnc1; InChIKey RWFBQHICRCUQJJ-JQWIXIFHSA-N; synonyms 3-[(1S,2S)-1-methyl-1-oxidopyrrolidin-2-yl]pyridine; trans-(S)-nicotine N1'-oxide; trans-(S)-(-)-nicotine N(1')-oxide; trans-NOX; MetaCyc CPD-24747; ChEBI 142660; reaction: NADPH + O2 + Nicotine => H2O + NADP + trans-(S)-nicotine N(1')-oxide (rxn54535)
N-(9Z,12Z,15Z)-octadecatrienoylglycine (cpd38255): formula C20H32NO3, charge -1; SMILES CC/C=C\C/C=C\C/C=C\CCCCCCCC(=O)NCC(=O)[O-]; InChIKey QYPLHBZIMGVCOV-PDBXOOCHSA-M; synonyms N-alpha-linolenoylglycinate; [(9Z,12Z,15Z)-octadeca-9,12,15-trienoylamino]acetate; ChEBI 142679; reaction: O2 + 2 L-Ascorbate + N-(9Z,12Z,15Z)-octadecatrienoylglycine => H2O + 2 H+ + 2 Ascorbate radical + N-(9Z,12Z,15Z)-octadecatrienoyl-(2S)-hydroxyglycine (rxn54493)
a flavonol 3-O-glycoside (cpd38256): formula C21H15O8R5, charge 0; SMILES *c1cc(*)c2c(=O)c(OC3OC(CO)C(O)C(O)C3O)c(-c3cc(*)c(*)c(*)c3)oc2c1; synonyms flavonol 3-O-glycoside; flavonol 3-O-glycosides; ChEBI 14268; reaction: UDP-xylose + a flavonol 3-O-glycoside <=> UDP + H+ + a flavonol 3-O-[beta-D-xylosyl-(1->2)-beta-D-glycoside] (rxn49295)
octanamide (cpd38259): formula C8H17NO, charge 0; SMILES CCCCCCCC(N)=O; InChIKey LTHCSWBWNVGEFE-UHFFFAOYSA-N; synonyms caprylamide; n-octanamide; ChEBI 142682; reaction: N-octanoyl-(2S)-hydroxyglycine <=> Glyoxalate + octanamide (rxn54509)
3-deoxyfructose (cpd38261): formula C6H12O5, charge 0; SMILES O=C(CO)C[C@H](O)[C@H](O)CO; InChIKey OXFWZSUJNURRMW-NTSWFWBYSA-N; synonyms (4S,5R)-1,4,5,6-tetrahydroxyhexan-2-one; 3-deoxy-D-erythro-2-hexulose; 3-deoxy-D-erythro-hex-2-ulose; 3-deoxy-D-erythro-hexulose; 3-deoxyhexulose; ChEBI 142685; reaction: NADP + 3-deoxyfructose <=> NADPH + H+ + 3-deoxyglucosone (rxn54522)
an N-acyl-(2S)-hydroxyglycine (cpd38262): formula C3H4NO4R, charge 0; SMILES *C(=O)NC(=O)C(O)O; ChEBI 142687; reaction: O2 + 2 L-Ascorbate + an N-acylglycine <=> H2O + H+ + 2 Ascorbate radical + an N-acyl-(2S)-hydroxyglycine (rxn54640)
(2S)-2-hydroxy-4-oxobutane-1,2,4-tricarboxylate (cpd38269): formula C7H5O8, charge -3; SMILES O=C([O-])CC(O)(CC(=O)C(=O)[O-])C(=O)[O-]; InChIKey RQMCNDRMPZBEOD-ZETCQYMHSA-K; ChEBI 142706; reaction: H2O + 4-Carboxy-2-oxo-3-hexenedioate <=> (2S)-2-hydroxy-4-oxobutane-1,2,4-tricarboxylate (rxn54483)
1-hexadecanoyl-2-(5-hydroxypentanoyl)-sn-glycero-3-phosphocholine (cpd38276): formula C29H58NO9P, charge 0; SMILES CCCCCCCCCCCCCCCC(=O)OC[C@H](COP(=O)([O-])OCC[N+](C)(C)C)OC(=O)CCCCO; InChIKey SDMRQBYTTVCDFR-HHHXNRCGSA-N; synonyms (2R)-2-[(5-hydroxypentanoyl)oxy]-3-(palmitoyloxy)propyl 2-(trimethylammonio)ethyl phosphate; 1-hexadecanoyl-2(5-hydroxypentanoyl)-sn-phosphatidylcholine; PC(16:0/5-OH-5:0); ChEBI 142747; reaction: NADPH + H+ + 1-hexadecanoyl-2-(5-oxopentanoyl)-sn-glycero-3-phosphocholine <=> NADP + 1-hexadecanoyl-2-(5-hydroxypentanoyl)-sn-glycero-3-phosphocholine (rxn54484)
1-hexadecanoyl-2-(7-hydroxyheptanoyl)-sn-glycero-3-phosphocholine (cpd38277): formula C31H62NO9P, charge 0; SMILES CCCCCCCCCCCCCCCC(=O)OC[C@H](COP(=O)([O-])OCC[N+](C)(C)C)OC(=O)CCCCCCO; InChIKey GOMSHNWPVLAKPE-GDLZYMKVSA-N; synonyms (2R)-2-[(7-hydroxyheptanoyl)oxy]-3-(palmitoyloxy)propyl 2-(trimethylammonio)ethyl phosphate; 1-palmitoyl-2-(7-hydroxyheptanoyl)-sn-phosphatidylcholine; PC(16:0/7-OH-7:0); ChEBI 142748; reaction: NADPH + H+ + 1-hexadecanoyl-2-(7-oxoheptanoyl)-sn-glycero-3-phosphocholine <=> NADP + 1-hexadecanoyl-2-(7-hydroxyheptanoyl)-sn-glycero-3-phosphocholine (rxn54542)
1-hexadecanoyl-2-(9-hydroxynonanoyl)-sn-glycero-3-phosphocholine (cpd38278): formula C33H66NO9P, charge 0; SMILES CCCCCCCCCCCCCCCC(=O)OC[C@H](COP(=O)([O-])OCC[N+](C)(C)C)OC(=O)CCCCCCCCO; InChIKey RELSMTOEBYVLCG-WJOKGBTCSA-N; synonyms (2R)-2-[(9-hydroxynonanoyl)oxy]-3-(palmitoyloxy)propyl 2-(trimethylammonio)ethyl phosphate; 1-hexadecanoyl-2-(9-hydroxynonanoyl)-sn-phosphatidylcholine; PC(16:0/9-OH-9:0); ChEBI 142749; reaction: NADPH + H+ + 1-hexadecanoyl-2-(9-oxononanoyl)-sn-glycero-3-phosphocholine <=> NADP + 1-hexadecanoyl-2-(9-hydroxynonanoyl)-sn-glycero-3-phosphocholine (rxn54504)
1-hexadecanoyl-2-(5-oxopentanoyl)-sn-glycero-3-phosphoethanolamine (cpd38279): formula C26H50NO9P, charge 0; SMILES CCCCCCCCCCCCCCCC(=O)OC[C@H](COP(=O)([O-])OCC[NH3+])OC(=O)CCCC=O; InChIKey NMWPZVLQFDIILH-XMMPIXPASA-N; synonyms 1-hexadecanoyl-2-(5-oxopentanoyl)-sn-phosphatidylethanolamine; PE(16:0/5-oxo-5:0); ChEBI 142750; reaction: NADPH + H+ + 1-hexadecanoyl-2-(5-oxopentanoyl)-sn-glycero-3-phosphoethanolamine <=> NADP + 1-hexadecanoyl-2-(5-hydroxypentanoyl)-sn-glycero-3-phosphoethanolamine (rxn54543)
1-hexadecanoyl-2-(5-hydroxypentanoyl)-sn-glycero-3-phosphoethanolamine (cpd38280): formula C26H52NO9P, charge 0; SMILES CCCCCCCCCCCCCCCC(=O)OC[C@H](COP(=O)([O-])OCC[NH3+])OC(=O)CCCCO; InChIKey DXBJYKYBXAGDOJ-XMMPIXPASA-N; synonyms 1-hexadecanoyl-2-(5-hydroxypentanoyl)-sn-phosphatidylethanolamine; PE(16:0/5-OH-5:0); ChEBI 142751; reaction: NADPH + H+ + 1-hexadecanoyl-2-(5-oxopentanoyl)-sn-glycero-3-phosphoethanolamine <=> NADP + 1-hexadecanoyl-2-(5-hydroxypentanoyl)-sn-glycero-3-phosphoethanolamine (rxn54543)
5'-ApG-3' (cpd38282): formula C20H24N10O11P, charge -1; SMILES Nc1nc2c(ncn2[C@@H]2O[C@H](COP(=O)([O-])O[C@H]3[C@@H](O)[C@H](n4cnc5c(N)ncnc54)O[C@@H]3CO)[C@@H](O)[C@H]2O)c(=O)[nH]1; InChIKey LWBLDUTUVIXFJE-INFSMZHSSA-M; synonyms 5'-ApG; ChEBI 142753; reaction: H2O + 5'-pApG-3' <=> Phosphate + 5'-ApG-3' (rxn54554)
1-hexadecanoyl-2-(5-oxopentanoyl)-sn-glycero-3-phospho-(1'-sn-glycerol) (cpd38283): formula C27H50O11P, charge -1; SMILES CCCCCCCCCCCCCCCC(=O)OC[C@H](COP(=O)([O-])OC[C@@H](O)CO)OC(=O)CCCC=O; InChIKey QLZLSMOBIJWBNU-LOSJGSFVSA-M; synonyms 1-palmitoyl-2-(5-oxovaleroyl)-sn-phosphatidylglycerol(1-); PG(16:0/5-oxo-5:0)(1-); ChEBI 142758; reaction: NADPH + H+ + 1-hexadecanoyl-2-(5-oxopentanoyl)-sn-glycero-3-phospho-(1'-sn-glycerol) <=> NADP + 1-hexadecanoyl-2-(5-hydroxypentanoyl)-sn-glycero-3-phospho-(1'-sn-glycerol) (rxn54544)
1-hexadecanoyl-2-(5-hydroxypentanoyl)-sn-glycero-3-phospho-(1'-sn-glycerol) (cpd38284): formula C27H52O11P, charge -1; SMILES CCCCCCCCCCCCCCCC(=O)OC[C@H](COP(=O)([O-])OC[C@@H](O)CO)OC(=O)CCCCO; InChIKey NYOYKYOADIOTAC-LOSJGSFVSA-M; synonyms 1-palmitoyl-2-(5-hydroxyvaleroyl)-sn-phosphatidylglycerol(1-); PG(16:0/5-OH-5:0)(1-); ChEBI 142759; reaction: NADPH + H+ + 1-hexadecanoyl-2-(5-oxopentanoyl)-sn-glycero-3-phospho-(1'-sn-glycerol) <=> NADP + 1-hexadecanoyl-2-(5-hydroxypentanoyl)-sn-glycero-3-phospho-(1'-sn-glycerol) (rxn54544)
1-hexadecanoyl-2-(5-oxopentanoyl)-sn-glycero-3-phosphate (cpd38285): formula C24H43O9P, charge -2; SMILES CCCCCCCCCCCCCCCC(=O)OC[C@H](COP(=O)([O-])[O-])OC(=O)CCCC=O; InChIKey VBHDGFSMWJQFFD-JOCHJYFZSA-L; synonyms 1-hexadecanoyl-2-(5-oxopentanoyl)-sn-phosphatidate(2-); PA(16:0/5-oxo-5:0)(2-); ChEBI 142760; reaction: NADPH + H+ + 1-hexadecanoyl-2-(5-oxopentanoyl)-sn-glycero-3-phosphate <=> NADP + 1-hexadecanoyl-2-(5-hydroxypentanoyl)-sn-glycero-3-phosphate (rxn54545)
1-hexadecanoyl-2-(5-hydroxypentanoyl)-sn-glycero-3-phosphate (cpd38286): formula C24H45O9P, charge -2; SMILES CCCCCCCCCCCCCCCC(=O)OC[C@H](COP(=O)([O-])[O-])OC(=O)CCCCO; InChIKey QZAHTFSGMLGKKU-JOCHJYFZSA-L; synonyms 1-hexadecanoyl-2-(5-hydroxypentanoyl)-sn-phosphatidate(2-); PA(16:0/5-OH-5:0)(2-); ChEBI 142761; reaction: NADPH + H+ + 1-hexadecanoyl-2-(5-oxopentanoyl)-sn-glycero-3-phosphate <=> NADP + 1-hexadecanoyl-2-(5-hydroxypentanoyl)-sn-glycero-3-phosphate (rxn54545)